Organism: Homo sapiens
Source: CollecTRI2
Regulator class: candidate transcription cofactor
Content: signed links from curated resources and from text mining of abstracts (ExTRI2); counts in brackets are statements of an increase or a decrease

Activated targets (8):
- SMAD7 (SMAD family member 7): ExTRI2; PMID 11084022
- JUNB (JunB proto-oncogene, AP-1 transcription factor subunit): ExTRI2; PMID 11084022
- SERPINE1 (serpin family E member 1): ExTRI2 (2 up, 0 down); PMID 11084022
- SMAD2 (SMAD family member 2): ExTRI2; PMID 11084022
- AKT1 (AKT serine/threonine kinase 1): ExTRI2; PMID 35666032
- SMAD3 (SMAD family member 3): ExTRI2; PMID 11084022
- FOS (Fos proto-oncogene, AP-1 transcription factor subunit): ExTRI2; PMID 11084022
- ELN (elastin): ExTRI2; PMID 25577243

Repressed targets (2):
- BCL2 (BCL2 apoptosis regulator): ExTRI2; PMID 23830891
- CASP3 (caspase 3): ExTRI2; PMID 23830891

Regulator: ACVR1C (activin A receptor type 1C)
